# GEMM_RNA_motif regulon

Organism: Shewanella pealeana ATCC 700345
Source: RegPrecise 3
Regulator type: RNA regulatory element
Size: 1 genes in 1 operons
Method: comparative genomics reconstruction; positions are relative to the first gene's start codon

Regulated operons:
Operon chiA2
  Element: TTGATGAAAAAGGCA... at -150 (score 69.3)
  chiA2 (Spea_3655): Chitinase (EC 3.2.1.14)

Biological process: Second messenger response
Effector: Cyclic diguanylate
Regulator family: RF01051
Regulog: GEMM_RNA_motif - Shewanellaceae
